N'-((1E)-(4-(diethylamino)phenyl)methylene)-4-hydroxybenzohydrazide
Mus musculus, Comparative Toxicogenomics Database, MeSH C501618

Interactions in context:
- N'-((1E)-(4-(diethylamino)phenyl)methylene)-4-hydroxybenzohydrazide binds to and results in increased activity of ESRRB protein (PMID 15713377)
- N'-((1E)-(4-(diethylamino)phenyl)methylene)-4-hydroxybenzohydrazide binds to and results in increased activity of ESRRG protein (PMID 15713377)
